MNXR152908: galactinol--sucrose galactosyltransferase

Reaction: sucrose + alpha-D-galactosyl-(1->3)-1D-myo-inositol = raffinose + inositol
Mass and charge balanced.
Compounds:
- sucrose (MNXM1104180; chebi:17992), C12H22O11, charge 0, SMILES OC[C@H]1O[C@@](CO)(O[C@H]2O[C@H](CO)[C@@H](O)[C@H](O)[C@H]2O)[C@@H](O)[C@@H]1O
- alpha-D-galactosyl-(1->3)-1D-myo-inositol (MNXM1371206; chebi:17505), C12H22O11, charge 0, SMILES OC[C@H]1O[C@H](O[C@@H]2[C@@H](O)[C@H](O)[C@@H](O)[C@H](O)[C@@H]2O)[C@H](O)[C@@H](O)[C@H]1O
- raffinose (MNXM1108339; chebi:16634), C18H32O16, charge 0, SMILES OC[C@H]1O[C@H](OC[C@H]2O[C@H](O[C@]3(CO)O[C@H](CO)[C@@H](O)[C@@H]3O)[C@H](O)[C@@H](O)[C@@H]2O)[C@H](O)[C@@H](O)[C@H]1O
- inositol (MNXM727692; chebi:24848), C6H12O6, charge 0, SMILES OC1C(O)C(O)C(O)C(O)C1O
EC numbers: 2.4.1.82 (galactinol--sucrose galactosyltransferase)

The same reaction in each source database:
- SABIO-RK 2349: Sucrose + 1-alpha-D-Galactosyl-myo-inositol = Raffinose + myo-Inositol
